26 reactions in ModelSEED biochemistry, ordered through shared intermediates.

1. H+ + Glucose-1-phosphate + TTP <=> PPi + dTDPglucose
  dTTP:alpha-D-glucose-1-phosphate thymidylyltransferase, rxn01675; EC 2.7.7.24; dG'0 0.2 +/- 0.0 kcal/mol (openTECR)
2. dTDPglucose => H2O + dTDP-4-oxo-6-deoxy-D-glucose
  dTDPglucose 4,6-hydro-lyase, rxn01997; EC 4.2.1.46; dG'0 -9.4 +/- 0.8 kcal/mol (eQuilibrator)
3. dTDP-4-oxo-6-deoxy-D-glucose => H2O + dTDP 1-ester with (6R)-5,6-dihydro-4-hydroxy-6-methyl-5-oxo-2H-pyran
  R06428, rxn04290; EC 4.2.1.-
4. dTDP 1-ester with (6R)-5,6-dihydro-4-hydroxy-6-methyl-5-oxo-2H-pyran <=> dTDP-3,4-dioxo-2,6-dideoxy-D-glucose
  RXN-12943.c, rxn23266; dG'0 0.0 +/- 0.0 kcal/mol (eQuilibrator)
5. NADPH + H+ + dTDP-3,4-dioxo-2,6-dideoxy-D-glucose <=> NADP + dTDP-4-oxo-2,6-dideoxy-alpha-D-glucose
  dTDP-4-oxo-2,6-dideoxy-D-glucose:NADP+ 3-oxidoreductase, rxn39505; EC 1.1.1.384; dG'0 -2.2 +/- 0.4 kcal/mol (eQuilibrator)
6. dTDP-4-oxo-2,6-dideoxy-alpha-D-glucose <=> dTDP-4-dehydro-2,6-dideoxy-beta-L-galactose
  dTDP-4-oxo-2,6-dideoxy-D-glucose 3,5-epimerase, rxn23253; EC 5.1.3.-; dG'0 0.0 +/- 0.0 kcal/mol (eQuilibrator)
7. NADP + dTDP-L-olivose <=> NADPH + H+ + dTDP-4-dehydro-2,6-dideoxy-beta-L-galactose
  dTDP-4,6-dihydroxy-2-methyloxan-3-one 4-ketoreductase, rxn23254; EC 1.1.1.-; dG'0 2.2 +/- 0.4 kcal/mol (eQuilibrator)
8. NADP + dTDP-D-olivose <=> NADPH + H+ + dTDP-4-oxo-2,6-dideoxy-alpha-D-glucose
  dTDP-4-oxo-2,6-dideoxy-D-glucose 4-ketoreductase (dTDP-D-olivose producing), rxn23252; EC 1.1.1.-; dG'0 2.2 +/- 0.4 kcal/mol (eQuilibrator)
9. S-Adenosyl-L-methionine + dTDP-4-oxo-2,6-dideoxy-alpha-D-glucose <=> S-Adenosyl-homocysteine + H+ + dTDP-(2R,4S,6S)-4,6-dihydroxy-2,4-dimethyloxan-3-one
  dTDP-4-oxo-2,6-dideoxy-D-glucose 3-methyltransferase, rxn23256; EC 2.1.1.-
10. NADP + dTDP-beta-D-mycarose <=> NADPH + H+ + dTDP-(2R,4S,6S)-4,6-dihydroxy-2,4-dimethyloxan-3-one
  dTDP-(2R,4S,6S)-4,6-dihydroxy-2,4-dimethyloxan-3-one 4-ketoreductase, rxn23257; EC 1.1.1.-; dG'0 2.2 +/- 0.4 kcal/mol (eQuilibrator)
11. NADP + dTDP-beta-D-oliose <=> NADPH + H+ + dTDP-4-oxo-2,6-dideoxy-alpha-D-glucose
  dTDP-4-oxo-2,6-dideoxy-D-glucose 4-ketoreductase (dTDP-D-oliose producing), rxn23255; EC 1.1.1.-; dG'0 2.2 +/- 0.4 kcal/mol (eQuilibrator)
12. 2 H+ + dTDP-4-oxo-2,6-dideoxy-alpha-D-glucose + 2 Reduced-ferredoxins <=> H2O + dTDP-4-oxo-2,3,6-trideoxy-D-glucose + 2 Oxidized-ferredoxins
  TDP-4-keto-2,6-dideoxy-D-glucose 3,4-dehydratase, rxn45267; EC 4.2.1.164
13. dTDP-4-oxo-2,3,6-trideoxy-D-glucose => dTDP-4-oxo-2,6-dideoxy-alpha-D-glucose
  R08930, rxn15871
14. NADP + dTDP-beta-L-mycarose <=> NADPH + H+ + dTDP-(2S,4R,6S)-4,6-dihydroxy-2,4-dimethyloxan-3-one
  dTDP-4-dehydro-3-methyl-2,6-dideoxy-alpha-L-galactose 4-ketoreductase, rxn23258; EC 1.1.1.-; dG'0 2.2 +/- 0.4 kcal/mol (eQuilibrator)
15. dTDP-(2R,4R,6S)-4,6-dihydroxy-2,4-dimethyloxan-3-one <=> dTDP-(2S,4R,6S)-4,6-dihydroxy-2,4-dimethyloxan-3-one
  dTDP-4-dehydro-3-C-methyl-2,6-dideoxy-alpha-L-allose 5-epimerase, rxn23265; EC 5.1.3.-; dG'0 0.0 +/- 0.0 kcal/mol (eQuilibrator)
16. dTDP-4-dehydro-2,6-dideoxy-alpha-D-allose + NAD-P-OR-NOP <=> H+ + dTDP 1-ester with (6R)-5,6-dihydro-4-hydroxy-6-methyl-5-oxo-2H-pyran + NADH-P-OR-NOP
  dTDP-(2R,6S)-6-hydroxy-2-methyl-3-oxo-3,6-dihydro-2H-pyran-4-olate 3-ketoreductase (dTDP-4-dehydro-2,6-dideoxy-alpha-D-allose-forming), rxn23261; EC 1.17.1.-
17. NADP + dTDP-4-dehydro-2,6-dideoxy-alpha-D-allose <=> NADPH + H+ + dTDP 1-ester with (6R)-5,6-dihydro-4-hydroxy-6-methyl-5-oxo-2H-pyran
  dTDP-(2R,6S)-6-hydroxy-2-methyl-3-oxo-3,6-dihydro-2H-pyran-4-olate 3-ketoreductase (dTDP-4-dehydro-2,6-dideoxy-alpha-D-allose-forming), rxn37170; EC 1.17.1.-; dG'0 2.2 +/- 0.4 kcal/mol (eQuilibrator)
18. NAD + dTDP-4-dehydro-2,6-dideoxy-alpha-D-allose <=> NADH + H+ + dTDP 1-ester with (6R)-5,6-dihydro-4-hydroxy-6-methyl-5-oxo-2H-pyran
  dTDP-(2R,6S)-6-hydroxy-2-methyl-3-oxo-3,6-dihydro-2H-pyran-4-olate 3-ketoreductase (dTDP-4-dehydro-2,6-dideoxy-alpha-D-allose-forming), rxn37171; EC 1.17.1.-; dG'0 2.2 +/- 0.4 kcal/mol (eQuilibrator)
19. S-Adenosyl-L-methionine + dTDP-4-dehydro-2,6-dideoxy-alpha-D-allose <=> S-Adenosyl-homocysteine + H+ + dTDP-(2R,4R,6S)-4,6-dihydroxy-2,4-dimethyloxan-3-one
  dTDP-4-dehydro-2,6-dideoxy-alpha-D-allose 3-C-methyltransferase, rxn23264; EC 2.1.1.-
20. NADP + dTDP-L-megosamine <=> NADPH + H+ + dTDP-3-N,N-dimethylamino-4-oxo-2,3,6-trideoxy-alpha-L-glucose
  MegDV, rxn40903; dG'0 1.6 +/- 0.4 kcal/mol (eQuilibrator)
21. dTDP-3-N,N-dimethylamino-4-oxo-2,3,6-trideoxy-alpha-D-glucose <=> dTDP-3-N,N-dimethylamino-4-oxo-2,3,6-trideoxy-alpha-L-glucose
  unnamed reaction, rxn44926; dG'0 0.0 +/- 0.0 kcal/mol (eQuilibrator)
22. 2 S-Adenosyl-L-methionine + dTDP-3-amino-2,3,6-trideoxy-D-threo-hexopyranos-4-ulose <=> 2 S-Adenosyl-homocysteine + 2 H+ + dTDP-3-N,N-dimethylamino-4-oxo-2,3,6-trideoxy-alpha-D-glucose
  dTDP-3-amino-4-oxo-2,3,6-trideoxy-alpha-D-glucose methyltransferase, rxn44903
23. L-Glutamate + dTDP-4-oxo-2,3,6-trideoxy-D-glucose <=> 2-Oxoglutarate + dTDP-4-amino-2,3,4,6-tetradeoxy-D-glucose
  dTDP-4-amino-2,3,4,6-tetradeoxy-D-glucose:2-oxoglutarate aminotransferase, rxn15872; EC 2.6.1.-, 2.6.1.110; dG'0 6.7 +/- 0.6 kcal/mol (eQuilibrator)
24. S-Adenosyl-L-methionine + dTDP-4-amino-2,3,4,6-tetradeoxy-D-glucose <=> S-Adenosyl-homocysteine + H+ + TDP-N-monodesmethyl-D-forosamine
  S-adenosyl-L-methionine-dependent dTDP-4-amino-2,3,4,6-tetradeoxy-D-glucose 4-N-methyltransferase, rxn22874
25. S-Adenosyl-L-methionine + TDP-N-monodesmethyl-D-forosamine <=> S-Adenosyl-homocysteine + H+ + dTDP-D-forosamine
  S-adenosyl-L-methionine-dependent TDP-N-monodesmethyl-D-forosamine 4-N-methyltransferase, rxn22873
26. 2-Oxoglutarate + dTDP-3-amino-2,3,6-trideoxy-D-threo-hexopyranos-4-ulose <=> L-Glutamate + dTDP-3,4-dioxo-2,6-dideoxy-D-glucose
  unnamed reaction, rxn47370; dG'0 -6.4 +/- 0.6 kcal/mol (eQuilibrator)

These steps belong to the MetaCyc pathway superpathway of dTDP-glucose-derived antibiotic building blocks biosynthesis.
Classes: dTDP-sugar Biosynthesis; Sugar Nucleotide Biosynthesis; Sugar Biosynthesis; Carbohydrate Biosynthesis
Contains: dTDP-D-forosamine biosynthesis; dTDP-D-olivose, dTDP-D-oliose and dTDP-D-mycarose biosynthesis; dTDP-L-megosamine biosynthesis; dTDP-L-mycarose biosynthesis; dTDP-L-olivose biosynthesis; dTDP-L-rhamnose biosynthesis